A KEGG ortholog group

## Reactions catalysed
- N-(5-Phospho-D-ribosyl)anthranilate <=> 1-(2-Carboxyphenylamino)-1-deoxy-D-ribulose 5-phosphate (R03509)
- 5-(5-Phospho-D-ribosylaminoformimino)-1-(5-phosphoribosyl)-imidazole-4-carboxamide <=> N-(5'-Phospho-D-1'-ribulosylformimino)-5-amino-1-(5''-phospho-D-ribosyl)-4-imidazolecarboxamide (R04640)

## Pathways
- Histidine metabolism (map00340)
- Phenylalanine, tyrosine and tryptophan biosynthesis (map00400)
- Metabolic pathways (map01100)
- Biosynthesis of secondary metabolites (map01110)
- Biosynthesis of amino acids (map01230)

## Modules
- Tryptophan biosynthesis, chorismate => tryptophan (M00023)
- Histidine biosynthesis, PRPP => histidine (M00026)

## Functional classification
- Enzymes > 5. Isomerases > 5.3  Intramolecular oxidoreductases > 5.3.1  Interconverting aldoses and ketoses, and related compounds > 5.3.1.16  1-(5-phosphoribosyl)-5-[(5-phosphoribosylamino)methylideneamino]imidazole-4-carboxamide isomerase
- Enzymes > 5. Isomerases > 5.3  Intramolecular oxidoreductases > 5.3.1  Interconverting aldoses and ketoses, and related compounds > 5.3.1.24  phosphoribosylanthranilate isomerase

The ortholog described above: phosphoribosyl isomerase A
KEGG ortholog K24017
Symbol: priA
EC: 5.3.1.16, 5.3.1.24

## Genes in model organisms
- Mycobacterium tuberculosis H37Rv: hisA

## Cross-references
- COG: COG0106
- GO: 0003949 0004640

## References
- Kuper J et al. Two-fold repeated (betaalpha)4 half-barrels may provide a molecular tool for dual substrate specificity. EMBO Rep 6:134-9 (2005) doi:10.1038/sj.embor.7400330
